MNXR169328: (-)-pluviatolide synthase

Reaction: reduced [NADPH--hemoprotein reductase] (MNXM1090405) + (-)-matairesinol (MNXM728120) + O2 (MNXM735438) = oxidized [NADPH--hemoprotein reductase] (MNXM1090406) + (-)-pluviatolide (MNXM147290) + 2 H2O (WATER)
Not balanced or not checked.
Compounds:
- reduced [NADPH--hemoprotein reductase] (MNXM1090405; rheaG:11964)
- (-)-matairesinol (MNXM728120; chebi:6698), C20H22O6, charge 0, SMILES COC1=CC(C[C@H]2C(=O)OC[C@@H]2CC2=CC(OC)=C(O)C=C2)=CC=C1O
- O2 (MNXM735438; chebi:15379), O2, charge 0, SMILES O=O
- oxidized [NADPH--hemoprotein reductase] (MNXM1090406; rheaG:11965)
- (-)-pluviatolide (MNXM147290; chebi:90896), C20H20O6, charge 0, SMILES COC1=CC(C[C@H]2C(=O)OC[C@@H]2CC2=CC=C3OCOC3=C2)=CC=C1O
- H2O (WATER; mnx:WATER), H2O, charge 0, SMILES [H]O[H]
EC numbers: 1.14.19.72 ((-)-pluviatolide synthase)

The same reaction in each source database:
- Rhea 49084: (-)-matairesinol + reduced [NADPH--hemoprotein reductase] + O2 = (-)-pluviatolide + oxidized [NADPH--hemoprotein reductase] + 2 H2O + H(+)
